Comprehensive Review of Genetic Factors Contributing to Head and Neck Squamous Cell Carcinoma (HNSCC) Development in Low-Risk, Non-Traditional Patients
A Comprehensive Review of Genetic Factors Contributing to Head and Neck Squamous Cell Carcinoma (HNSCC) Development in Low-Risk, Non-Traditional Patients. Morgan A. Gingerich, et al. Head Neck. ;40(5):943-954. PMC5912962, FIGURE 1

A. Interstrand crosslinking (ICL) occurs.B. FA nuclear core complex (FACC) is a large, multi-subunit, E3 ubiquitin ligase (enzymatic activity provided by FANCL). FACC is recruited to the site of ICL detected by stalled replication fork. FANCM activates ATR via phosphorylation. ATR functions downstream to phosphorylate FANCI in the ID complex. Many models propose BRCA1 associates with the initial FACC to assist with CMG helicase removal, allowing the replication fork to approach the ICL site more closely.C. FACC recruits the phosphorylated FA ID complex (FANCI and FANCD2), and the FACC monoubiquitinates the FA ID complex.D. Nucleolytic “unhooking” of the ICL occurs through recruitment of downstream nucleases FAN1 (no mutations currently identified in FA patients), and multi-subunit FANCP(SLX4)/FANCQ(XPF). FAN1 binds mono-ubiquitinated FANCD2. FNACP(SLX4) contains ubiquitin binding sites and potentially interacts with FANCD2 as well. The role behind association of multiple nucleases, and their individual significance in nucleolytic processing, is unclear.E. Translesion synthesis (TLS) is performed by TLS-specific polymerases that are recruited to the nuclear foci. Multiple TLS polymerases have been implicated, including REV1 and POLζ. No mutations in TLS-specfic polymerases have been identified in FA patients to our knowledge (1).F. Homologous recombination repair occurs through the recruitment of many repair factors. These include the FANCN(PALB2)/FANCD1(BRCA2)/FANCO(RAD51C) complex and FANCS(BRCA1)/FANCJ(BRIP1) which functions as a helicase and inhibitor of non-homologous end joining.G. DNA has been successfully repaired by components in the FA pathway.

Text mining of the figure suggests these Homo sapiens genes: ATR, FANCA, FANCG
